Inhibition of HSP90β Improves Lipid Disorders by Promoting Mature SREBPs Degradation via the Ubiquitin-proteasome System.
Source: Biofactoid, through Pathway Commons. Organism: Homo sapiens.
These relations were computed from reaction records, so a cited paper may support only one of the underlying steps.

Network:
- AKT1 changes the state of GSK3B [PMID 7980435, 8524413, 8985174, 9478990, 9582355, 9712142 and 361 more].
- FBXW7 changes the state of SREBF1, SREBF2.
- AKT1 controls phosphorylation of GSK3B [PMID 7980435, 8524413, 8985174, 9478990, 9582355, 9712142 and 357 more].
- HSP90AB1 controls phosphorylation of AKT1.

Genes (6): AKT1, FBXW7, GSK3B, HSP90AB1, SREBF1, SREBF2